Simplified scheme for TLR signaling in enterocytes
Immunomodulatory mechanisms of lactobacilli. Jerry M  Wells. Microb Cell Fact. 2011;10(Suppl 1):S17-S17. PMC3231924, F1

Simplified scheme for TLR signaling in enterocytes. TLRs in the cytoplasmic membrane or subcellular compartments such as the endosome bind the MyD88 adapter protein to initiate signaling. MyD88 recruits TRAF6 and members of the IRAK family (IRAKs) which leads to activation of the TAK1 complex (TAK1, TAB1/2). The activated TAK complex then activates the IKK complex (IKKα and IKKβ) which phosphorylates the inhibitor of NF-κB (IKB) leading to its degradation and the translocation of NF-κB (typically p50 and p65 heterodimers) into the nucleus where it activates gene expression. The activated TAK1 complex simultaneously activates the MAPK pathway resulting in phosphorylation (P) and activation of the transcription factor AP1. The canonical pathway of NF-κB activation and can also be triggered by binding of TRAM and TRIF adaptor proteins to TLR4 (not shown). The adaptor protein TRIF which binds to TLR3 recruits TRAF3 which interacts with the TBK and IKKi kinases to promote phosphorylation (P) of IRF3 which translocates to the nucleus and activates transcription of type 1 interferons, especially IFN-β. The NOD1 and 2 receptros activate NK-κB via the serine threonine kinase RICK. This diagram is a modified version of Figure published by Wells et al., 2010 [].

Possible Homo sapiens genes, matched automatically to the figure's text: TLR1, TLR2, TLR4, TLR9, TLR5, TIRAP, MYD88, TRAF6, TLR3, NOD2, NOD1, TRAF3, IK, IRF3
